MIBiG BGC0001491: 67-121C

Organism: Couchioplanes caeruleus subsp. caeruleus (NCBI taxon 56427)
Biosynthetic class: PKS
Locus: MEIA01000001.1, positions 2115-127936
Annotation: completeness unknown, quality questionable.

Compounds
- 67-121C: C65H98N2O24, 1290.6510 Da; SMILES C[C@@H]1[C@H]([C@@H]([C@@H]([C@@H](O1)OC/2CC3C(C(CC(O3)(CC(CC(CC(CC(CC(CC(CC(=O)OC(C(/C=C\C=C/C=C\C=C/C=C\C=C/C=C2)C)C(C)CCC(CC(=O)C4=CC=C(C=C4)NC)O)O)O)O)O)O)O)O)O)C(=O)O)O)N)O[C@H]5[C@H]([C@H]([C@@H]([C@H](O5)CO)O)O)O; bioactivity: antifungal; database ids pubchem:132512204

Genes, in cluster order
- BG844_00010 (OJF16261.1; 251 aa, - strand): PabC. domain order Aminotran_4
- BG844_00015 (OJF16262.1; 469 aa, + strand): propionyl-CoA carboxylase subunit beta. predicted role: biosynthetic, additional
- BG844_00020 (OJF16263.1; 923 aa, + strand): AceR3. predicted role: regulatory
- BG844_00025 (OJF16284.1; 893 aa, + strand): AceR2. predicted role: regulatory
- BG844_00030 (OJF16285.1; 191 aa, + strand): AceR1
- BG844_00035 (OJF16264.1; 342 aa, + strand): AceD3. predicted role: biosynthetic, additional; domains RmlD_sub_bind
- BG844_00040 (OJF16265.1; 102 aa, - strand): hypothetical protein
- BG844_00045 (OJF16266.1; 9002 aa, + strand): AceP4. predicted role: biosynthetic; domain order PKS_Docking_Nterm - PKS_KS(Modular-KS) - PKS_AT - PKS_DH - PKS_KR - ACP - PKS_KS(Modular-KS) - PKS_AT - PKS_KR - ACP - PKS_KS(Modular-KS) - PKS_AT - PKS_KR - PKS_PP - PKS_KS(Modular-KS) - PKS_AT - PKS_KR - ACP - PKS_KS(Modular-KS) - PKS_AT - ACP - PKS_KS(Modular-KS) - PKS_AT - PKS_KR - PKS_PP - PKS_Docking_Cterm
- BG844_00050 (OJF16267.1; 3185 aa, + strand): AceP5. predicted role: biosynthetic; domain order PKS_KS(Modular-KS) - PKS_AT - PKS_DH - PKS_KR - PKS_PP - PKS_KS(Modular-KS) - PKS_AT - PKS_DH - PKS_KR - ACP - PKS_Docking_Cterm
- BG844_00055 (OJF16268.1; 5128 aa, + strand): AceP6. predicted role: biosynthetic; domain order PKS_Docking_Nterm - PKS_KS(Modular-KS) - PKS_AT - PKS_DH - PKS_KR - ACP - PKS_KS(Modular-KS) - PKS_AT - PKS_KR - ACP - PKS_KS(Modular-KS) - PKS_AT - PKS_DH - PKS_KR - ACP
- BG844_00060 (OJF16269.1; 4991 aa, + strand): AceP2. predicted role: biosynthetic; domain order PKS_Docking_Nterm - PKS_KS(Modular-KS) - PKS_AT - PKS_KR - ACP - PKS_KS(Modular-KS) - PKS_AT - PKS_DH - PKS_ER - PKS_KR - PKS_PP - PKS_KS(Modular-KS) - PKS_AT - PKS_DH - PKS_KR - PKS_PP - PKS_Docking_Cterm
- BG844_00065 (OJF16270.1; 9676 aa, + strand): AceP3. predicted role: biosynthetic; domain order PKS_Docking_Nterm - PKS_KS(Modular-KS) - PKS_AT - PKS_DH - PKS_KR - ACP - PKS_KS(Modular-KS) - PKS_AT - PKS_DH - PKS_KR - PKS_PP - PKS_KS(Modular-KS) - PKS_AT - PKS_DH - PKS_KR - ACP - PKS_KS(Modular-KS) - PKS_AT - PKS_DH - PKS_KR - PKS_PP - PKS_KS(Modular-KS) - PKS_AT - PKS_DH - PKS_KR - PKS_PP - PKS_KS(Modular-KS) - PKS_AT - PKS_DH - PKS_KR - ACP - PKS_Docking_Cterm
- BG844_00070 (OJF16271.1; 284 aa, + strand): AceS
- BG844_00075 (OJF16272.1; 1615 aa, - strand): AceP1. predicted role: biosynthetic; domain order AMP-binding - ACP - PKS_KS(Modular-KS) - PKS_AT - PKS_PP
- BG844_00080 (OJF16273.1; 698 aa, - strand): PabAB. predicted role: biosynthetic, additional
- BG844_00085 (OJF16274.1; 259 aa, - strand): AceTE. predicted role: biosynthetic, additional; domain order Thioesterase
- BG844_00090 (OJF16275.1; 63 aa, - strand): AceM. predicted role: other
- BG844_00095 (OJF16276.1; 405 aa, - strand): AceN. predicted role: biosynthetic, additional; domains p450
- BG844_00100 (OJF16277.1; 352 aa, - strand): AceD2. predicted role: biosynthetic, additional; domain order Aminotran_5
- BG844_00105 (OJF16278.1; 457 aa, - strand): AceD1. predicted role: biosynthetic, additional
- BG844_00110 (OJF16279.1; 524 aa, + strand): AceR5. predicted role: regulatory
- BG844_00115 (OJF16280.1; 241 aa, - strand): hypothetical protein
- BG844_00120 (OJF16286.1; 576 aa, + strand): AceT1. predicted role: transport
- BG844_00125 (OJF16281.1; 627 aa, + strand): AceT2. predicted role: transport

References: PMID 28383583, doi:10.1039/c7mb00112f